Pathway figure: Heterologous biosynthesis of (2S)-naringenin from l-tyrosine in E
Paper: Fine-Tuning of the Fatty Acid Pathway by Synthetic Antisense RNA for Enhanced (2S)-Naringenin Production from l-Tyrosine in Escherichia coli. Junjun Wu, et al. Appl Environ Microbiol. 2014 Dec;80(23):7283-7292. PMC4249181, F1

Caption: Heterologous biosynthesis of (2S)-naringenin from l-tyrosine in E. coli. The overall metabolic pathway performed heterologous biosynthesis of (2S)-naringenin from l-tyrosine in E. coli. TAL, tyrosine ammonia lyase; 4CL, 4-coumarate:CoA ligase; CHS, chalcone synthase; CHI, chalcone isomerase; MatB, R. trifolii malonate synthetase; MatC, R. trifolii malonate carrier protein; FabD, malonyl-CoA-acyl carrier protein transacylase; FabB, β-ketoacyl-acyl carrier protein synthase (KAS) I; and FabF, β-ketoacyl-acyl carrier protein synthase (KAS) II. The overall biosynthetic pathway was constructed using premade modules from a plasmid toolbox; FabB and FabF were repressed by asRNAs.
